Regulon: SpyM51128 regulon
Species: Streptococcus pyogenes str. Manfredo
Database: Abasy Atlas

Targets (1):
SpyM51698
